Interleukin-1 receptor, type I
Class: catalytic receptor
Family: Immunoglobulin-like family of IL-1 receptors
Subunits: Interleukin 1 receptor, type I|IL-1 receptor accessory protein

Ligands:
Endogenous: IL-1α [IL1A] (agonist; human)
Endogenous: IL-1β [IL1B] (agonist; human)
Endogenous: IL-1 receptor antagonist [IL1RN] (antagonist; human)
Approved drug: anakinra (inhibitor, inhibition; pKd 7.8; human; PMID 1834644)
AF12198 (antagonist, selective; human; PMID 8940020)
isunakinra (inhibitor, inhibition, selective; pKd 10.5; human; PMID 28727604)